MNXR198488: 2 methylcitrate dehydratase mitochondrial

Reaction: 2 Hydroxybutane 1 2 4 tricarboxylate = cis-homoaconitate + H2O
Not balanced or not checked.
Compounds:
- 2 Hydroxybutane 1 2 4 tricarboxylate (MNXM1363998; biggM:hcit)
- cis-homoaconitate (MNXM920; chebi:58174), C7H5O6, charge -3, SMILES O=C([O-])/C=C(/CCC(=O)[O-])C(=O)[O-]
- H2O (WATER; mnx:WATER), H2O, charge 0, SMILES [H]O[H]

The same reaction in each source database:
- BiGG MCITDm (2 methylcitrate dehydratase mitochondrial): But 1 ene 1 2 4 tricarboxylate C7H5O6 + H2O H2O = 2 Hydroxybutane 1 2 4 tricarboxylate C7H7O7
